Adrenodoxin-like protein, mitochondrial (gene FDX1L, UniProt Q05B51, BMDBP01940)

Organism: Bos taurus
Type: enzyme
General function: Energy production and conversion

Associated metabolites
Iron